3,5-bisdiphosphoinositol-1D-myo-inositol (2,3,4,6)tetrakisphosphate (cpd23151) in ModelSEED biochemistry

formula C6H8O30P8, charge -12, mass 820.0; SMILES O=P([O-])([O-])O[C@@H]1[C@H](OP(=O)([O-])[O-])[C@H](OP(=O)([O-])OP(=O)([O-])O)[C@@H](OP(=O)([O-])[O-])[C@H](OP(=O)([O-])OP(=O)([O-])O)[C@H]1OP(=O)([O-])[O-]; InChIKey HHQOOERQSFJGEP-ZSIQDKGESA-B

Synonyms: 3,5-bis(diphospho)-1D-myo-inositol 1,2,4,6-tetrakisphosphate; 3,5-bisdiphosphoinositol-1D-myo-inositol 2,3,4,6-tetrakisphosphate

MetaCyc CPD-11939; ChEBI 140372

Formed in:
- ATP + H+ + 3-PP-InsP5 <=> ADP + 3,5-bisdiphosphoinositol-1D-myo-inositol (2,3,4,6)tetrakisphosphate (rxn21271, EC 2.7.4.24)
- ATP + H+ + 5-PP-InsP5 <=> ADP + 3,5-bisdiphosphoinositol-1D-myo-inositol (2,3,4,6)tetrakisphosphate (rxn21279, EC 2.7.4.24)
Consumed in:
- H2O + 3,5-bisdiphosphoinositol-1D-myo-inositol (2,3,4,6)tetrakisphosphate => Phosphate + 2 H+ + 3-PP-InsP5 (rxn21276, EC 3.6.1.52)